MNXR131722: 3(or 17)alpha-hydroxysteroid dehydrogenase

Reaction: 17alpha-Hydroxy-5beta-androstan-3-one + NADP(+) = 5beta-androstane-3,17-dione + NADPH
Not balanced or not checked.
Compounds:
- 17alpha-Hydroxy-5beta-androstan-3-one (MNXM165548; sabiorkM:28328)
- NADP(+) (MNXM5; chebi:58349), C21H25N7O17P3, charge -3, SMILES NC(=O)C1=CC=C[N+]([C@@H]2O[C@H](COP(=O)([O-])OP(=O)([O-])OC[C@H]3O[C@@H](N4C=NC5=C4N=CN=C5N)[C@H](OP(=O)([O-])[O-])[C@@H]3O)[C@@H](O)[C@H]2O)=C1
- 5beta-androstane-3,17-dione (MNXM727351; chebi:16985), C19H28O2, charge 0, SMILES C[C@]12CCC(=O)C[C@H]1CC[C@@H]1[C@@H]2CC[C@]2(C)C(=O)CC[C@@H]12
- NADPH (MNXM738702; chebi:57783), C21H26N7O17P3, charge -4, SMILES NC(=O)C1=CN([C@@H]2O[C@H](COP(=O)([O-])OP(=O)([O-])OC[C@H]3O[C@@H](N4C=NC5=C4N=CN=C5N)[C@H](OP(=O)([O-])[O-])[C@@H]3O)[C@@H](O)[C@H]2O)C=CC1
EC numbers: 1.1.1.209 (3(or 17)alpha-hydroxysteroid dehydrogenase)

The same reaction in each source database:
- SABIO-RK 13068: NADP+ + 17alpha-Hydroxy-5beta-androstan-3-one = H+ + NADPH + 5beta-Androstane-3,17-dione
